Organism: Homo sapiens
Source: NetPath pathway

Members (269):
ABI1, ABL1, ACBD6, ACLY, ACP1, ACTA1, ACTR10, ADA, ADAM9, AHCY, AKT1, ANXA11, ANXA2, ARHGDIB, ARHGEF2, ARHGEF6, ARHGEF7, ATF2, ATP1A1, ATP1A3, BCL10, BDH1, BMF, BRAF, CABIN1, CALM1, CARD11, CASKIN2, CBL, CBLB, CCT8, CD2, CD247, CD28, CD2AP, CD3D, CD3E, CD3G, CD4, CD5, CD7, CD80, CD82, CD84, CD86, CD8A, CDC42, CDK1, CEBPB, CGN
CHUK, CISH, CLTC, CREB1, CREBBP, CRK, CRKL, CSK, CTLA4, CTNNB1, CYFIP1, DAPK1, DBNL, DDX3X, DDX49, DEF6, DGKA, DIAPH1, DLG1, DNAJB1, DNM2, DOCK2, DOK1, DOK2, DPYSL2, DTX1, DUSP3, DYRK1A, DYRK1B, EGR1, EIF3M, ELMO1, ELP3, ENAH, ENO2, EPHA3, EPRS1, EVL, FCGR3A, FCRL3, FER, FLNB, FOS, FYB1, FYN, G6PD, GAB2, GDI2, GIT2, GOLGA5
GRAP, GRAP2, GRB2, GSK3B, HGS, HNRNPH3, HOMER3, HRAS, HSP90AB1, ICOS, ICOSLG, IKBKB, INPP5D, ITCH, ITK, ITPR1, ITSN2, JAK3, JUN, KHDRBS1, KIRREL1, KRAS, LAT, LAX1, LCK, LCP2, LDHA, LDHB, LIME1, LNPEP, LPXN, LY9, LYN, MALT1, MAP2K1, MAP2K2, MAP2K7, MAP3K1, MAP3K14, MAP3K7, MAP3K8, MAP4K1, MAPK1, MAPK11, MAPK14, MAPK3, MAPK7, MAPK8, MAPK9, MARCKS
MPZL1, MSL2, MTMR10, MUC1, NCK1, NCL, NEDD9, NFAM1, NFATC1, NFATC2, NFKB1, NFKBIA, NFKBIB, NR4A1, NRAS, OGN, PAG1, PAK1, PARD3, PDCD1, PDPK1, PECAM1, PGAM1, PGM1, PHLDB3, PI4KA, PIK3AP1, PIK3C2B, PIK3R1, PIK3R2, PKP4, PLCG1, PLCG2, PPP3CB, PRKCD, PRKCQ, PRKD1, PRKD2, PRP4K, PSTPIP1, PTK2, PTK2B, PTPN11, PTPN12, PTPN22, PTPN3, PTPN6, PTPN7, PTPRA, PTPRC
PTPRH, PTPRJ, PTTG1IP, PXN, RAC2, RAF1, RAN, RAP1A, RAPGEF1, RASA1, RASGRP1, RASGRP2, REL, RELA, RIPK2, RPS6KA5, RPS6KB1, SDCBP, SH2B3, SH2D2A, SH2D3C, SH3BP2, SHB, SHC1, SIT1, SKAP1, SKAP2, SLA, SLA2, SLAMF6, SNRNP70, SOS1, SOS2, SRC, STAM2, STAT1, STAT4, STAT5A, STAT5B, STK39, STK4, SYK, TEC, TFRC, TRA, TRAF6, TRAT1, TRB, TRIM25, TSG101
TUBA1A, TUBB, TXK, TXNRD1, UBASH3B, UNC119, VASP, VAV1, VAV2, VAV3, WAS, WASF2, WDR1, WIPF1, YWHAQ, YWHAZ, ZAP70, ZDHHC17, ZNF404

Category: T Cell Receptor (TCR)